ATP10D (Homo sapiens): relations recorded in Comparative Toxicogenomics Database
Pathway Commons computed the links between genes from records about chemicals. Many just mean that two genes share a chemical or a treatment in the cited papers.

ATP10D has its expression controlled by NOG [PMID 27188386].
ATP10D has its state changed by CXCL8 [PMID 25435355, 28238931]; HSPA1A [PMID 25435355, 31730894].
ATP10D is affected by (-)-epigallocatechin 3-gallate [PMID 22079256]; 2-palmitoylglycerol [PMID 37199045]; BKM120 [PMID 36139627]; FR900359 [PMID 37730182]; Lactic Acid [PMID 30851411]; Selenium [PMID 19244175]; aflatoxin B1 [PMID 19770486, 27153756]; all-trans-retinoic acid [PMID 21934132, 33167477]; benzo[a]pyrene [PMID 25435355, 27901495]; cadmium atom [PMID 35301059]; chromium(6+) [PMID 30690063]; cyclosporin A [PMID 20106945, 25562108, 27989131]; cytarabine [PMID 19194470]; dorsomorphin [PMID 27188386]; doxorubicin [PMID 29803840]; entinostat [PMID 27188386]; mercury dibromide [PMID 26272509, 27188386]; paracetamol [PMID 22230336, 29067470, 33387578]; phenethyl isothiocyanate [PMID 26678675]; phenylmercury acetate [PMID 26272509, 27188386]; potassium chromate [PMID 22079256, 22714537]; sotorasib [PMID 36139627]; trametinib [PMID 36139627]; trichostatin A [PMID 24935251]; urethane [PMID 28818685].
ATP10D is affected by valproic acid [PMID 17292431, 23179753, 24383497, 24935251, 25979313, 26272509 and 3 more]; vorinostat [PMID 27188386].